Reaction: C3-dodecanoyl-CoA (MNXM1092632) + H2O (WATER) = T2-dodecanoyl-CoA (MNXM1094155)
Not balanced or not checked.
Compounds:
- C3-dodecanoyl-CoA (MNXM1092632; biggM:c3dodcoa)
- H2O (WATER; mnx:WATER), H2O, charge 0, SMILES [H]O[H]
- T2-dodecanoyl-CoA (MNXM1094155; biggM:t2dodcoa)

The same reaction in each source database:
- BiGG: H+ + T2-dodecanoyl-CoA = H2O H2O + C3-dodecanoyl-CoA

Names: FAD 17

Source identifiers: BiGG FAD_17
MetaNetX MNXR157292
